MNXR186040: reaction in the MetaNetX namespace

Reaction: (-)-indolactam V + 2 Oxidized-ferredoxins + 2 H2O = N-methyl-L-valyl-L-tryptophanol + H(+) + 2 Reduced-ferredoxins + O2
Mass and charge balanced.
Compounds:
- (-)-indolactam V (MNXM1100777; chebi:192686), C17H23N3O2, charge 0, SMILES CC(C)[C@H]1C(=O)N[C@H](CO)CC2=CNC3=CC=CC(=C23)N1C
- Oxidized-ferredoxins (MNXM588581; seedM:cpd27757), Fe2S2*8, charge 6, SMILES [*][*][Fe+3]1([*][*])S[Fe+3]([*][*])([*][*])S1
- H2O (WATER; mnx:WATER), H2O, charge 0, SMILES [H]O[H]
- N-methyl-L-valyl-L-tryptophanol (MNXM1100817; chebi:192685), C17H26N3O2, charge 1, SMILES C[NH2+][C@H](C(=O)N[C@H](CO)CC1=CNC2=CC=CC=C12)C(C)C
- H(+) (MNXM1; mnx:PROTON), H, charge 1, SMILES [H+]
- Reduced-ferredoxins (MNXM681091; seedM:cpd28082), Fe2S2*8, charge 5, SMILES [*][*][Fe+2]1([*][*])S[Fe+3]([*][*])([*][*])S1
- O2 (MNXM735438; chebi:15379), O2, charge 0, SMILES O=O

The same reaction in each source database:
- ModelSEED rxn44989: O2 + H+ + 2 Reduced-ferredoxins + N-methyl-L-valyl-L-tryptophanol = 2 H2O + 2 Oxidized-ferredoxins + (-)-indolactam V
